A pathway in Homo sapiens.

How the pathway is wired (the order is not curated; it follows the arrows of the diagram):
1. KE2201: Agonism, Retinoic acid receptor leads to KE2202: Altered expression of cell cycle genes
2. KE2201: Agonism, Retinoic acid receptor leads to KE2203: Decreased proliferation of cortical neural progenitor cells
3. KE2201: Agonism, Retinoic acid receptor leads to KE341: Impairment, Learning and memory
4. KE2202: Altered expression of cell cycle genes -- [Cell cycle]
5. KE2202: Altered expression of cell cycle genes leads to KE2203: Decreased proliferation of cortical neural progenitor cells
6. KE2203: Decreased proliferation of cortical neural progenitor cells leads to KE2204: Altered brain morphology
7. KE2204: Altered brain morphology leads to KE341: Impairment, Learning and memory

Pathway name: Retinoic acid receptor agonism during neurodevelopment leading to impaired learning and memory
Homo sapiens pathway, WikiPathways WP5720
Classified as: brain disease pathway

Molecular Adverse Outcome Pathway for AOP 520, "Retinoic acid receptor agonism during neurodevelopment leading to impaired learning and memory". Key Event nodes and the relationships between them are from AOP-Wiki RDF 97191db (2026-08-01); the green pathway nodes are the molecular pathways mapped to each Key Event and approved in the molAOP Builder (snapshot 2026-08-13).

Linked pathways: Cell cycle
Notes on components:
- [Cell cycle]: molAOP Builder mapping: high confidence, causative connection; assessment relationship=causative, basis=known, specificity=specific, coverage=complete; approved 2026-08-10T10:04:01.238390
References:
- Martens M et al. (2022) Providing Adverse Outcome Pathways from the AOP-Wiki in a Semantic Web Format to Increase Usability and Accessibility of the Content Appl In Vitro Toxicol. PMID 35388368
- Martens M et al. (2018) Introducing WikiPathways as a Data-Source to Support Adverse Outcome Pathways for Regulatory Risk Assessment of Chemicals and Nanomaterials Front Genet. PMID 30622555